Casini2022 - genome scale metabolic model (iMTD22IC) of Methanothermobacter thermautotrophicus Delta H (BioModels MODEL2211290001): Purine Biosynthesis (Xanthosine)
Organism: Methanothermobacter thermautotrophicus str. Delta H
1 reaction and 1 gene.

1. SurE: 5'-nucleotidase (XMP) (NTD10), EC 3.1.3.5
   H2O + XMP, Xanthosine 5'-phosphate <-> Phosphate + Xanthosine  (cytosol)
   Genes: ISG35_06845